A KEGG ortholog group

## Reactions catalysed
- Oxalate + Oxygen <=> Hydrogen peroxide + 2 CO2 (R00273)

## Pathways
- Glyoxylate and dicarboxylate metabolism (map00630)

Name of this ortholog: oxalate oxidase
KEGG ortholog K28780
EC: 1.2.3.4
